Reaction class: C1b-C2b:*-*:C1b+C1d-C1b+C2c; C1d-C2c:O2a-*:C1a+C1a+C1b-C1a+C1a+C2b; C5a-C1b:O5a-*:C1b+C2c-C1b+C2c
KEGG reaction class RC01962 (atom-type changes at the reaction centre, the different atoms and the matched atoms)

Substrate-product pairs:
* Lycopene / R.g.-Keto I
* R.g.-Keto I / R.g.-Keto III

Reactions:
* Lycopene <=> R.g.-Keto I (R07846)
* R.g.-Keto I <=> R.g.-Keto III (R07847)

Pathways:
* Carotenoid biosynthesis (rn00906)
